Organism: Coxiella burnetii (strain Dugway 5J108-111)

Sub-pathway: AMP from IMP
Step 1 of 2: Adenylosuccinate synthetase, gene purA (CBUD_1049), UniProt A9KCC7, EC 6.3.4.4
  IMP + L-aspartate + GTP = N(6)-(1,2-dicarboxyethyl)-AMP + GDP + phosphate + 2 H(+) [RHEA:15753]
  Cofactors: Mg(2+)
  Location: Cytoplasm
  Evidence for the pathway: by sequence model

Pathway: AMP biosynthesis via de novo pathway (purine metabolism) in Coxiella burnetii (strain Dugway 5J108-111).
